prss23 (ZFIN:ZDB-GENE-030131-9149)
GO-CAM causal activity model. Organism: Danio rerio.

Annotated activities:
- prss23 acts causally upstream of or within regulation of Notch signaling pathway [mutant phenotype: PMID 23213106]
- prss23 acts causally upstream of or within endocardium morphogenesis [mutant phenotype: PMID 23213106]
- prss23 acts causally upstream of or within atrioventricular valve development [mutant phenotype: PMID 23213106]